Organism: Lactobacillus johnsonii NCC 533
Source: RegPrecise 3
Regulator type: RNA regulatory element
Size: 1 genes in 1 operons
Method: comparative genomics reconstruction; positions are relative to the first gene's start codon

Regulated operons:
- alaS. Element: GCACGTTTAGGACAT... at -211 (score 62.1). Genes: alaS (LJ0474): Alanyl-tRNA synthetase (EC 6.1.1.7).

Regulon: T-box(Ala) regulon
Biological process: Amino acid metabolism
Effector: Ala-tRNA
Regulator family: RF00230
Regulog: T-box(Ala) - Lactobacillaceae
